Organism: Streptococcus pneumoniae (strain ATCC BAA-255 / R6)

Sub-pathway: CoA from (R)-pantothenate
Step 1 of 5: Pantothenate kinase, gene coaA (spr0741), UniProt Q8DQC7, EC 2.7.1.33
  (R)-pantothenate + ATP = (R)-4'-phosphopantothenate + ADP + H(+) [RHEA:16373]
  Location: Cytoplasm
  Evidence for the pathway: by sequence model
Step 4 of 5: Phosphopantetheine adenylyltransferase, gene coaD (spr1783), UniProt Q8DNE6, EC 2.7.7.3
  (R)-4'-phosphopantetheine + ATP + H(+) = 3'-dephospho-CoA + diphosphate [RHEA:19801] PMID:24041904
  Cofactors: Mg(2+)
  Regulation: Is inhibited by a series of cycloalkyl pyrimidines, which also show suppression of bacterial growth.
  Location: Cytoplasm
  Evidence for the pathway: by sequence model
Step 5 of 5: Dephospho-CoA kinase, gene coaE (spr0873), UniProt Q8DQ32, EC 2.7.1.24
  3'-dephospho-CoA + ATP = ADP + CoA + H(+) [RHEA:18245]
  Location: Cytoplasm
  Function: Catalyzes the phosphorylation of the 3'-hydroxyl group of dephosphocoenzyme A to form coenzyme A.
  Evidence for the pathway: by sequence model

Pathway: coenzyme A biosynthesis (cofactor biosynthesis) in Streptococcus pneumoniae (strain ATCC BAA-255 / R6).
